IL-18

Ligands:
NSC80734 (antagonist, binding; pKi 6.4; human; PMID 28352119)
tadekinig alfa (antagonist, binding, selective; human; PMID 29870499)
camoteskimab (antibody, binding; human)
APB-R3 (binding; pKd 7.2; human; PMID 37918054)
interleukin 18 binding protein [IL18BP] (binding; human; PMID 35885055)